Text mining of the figure suggests these Homo sapiens genes: GYS2, GYS1, PYGB, PYGL, PYGM, NUDT14, AGL, PGM1

Caption: Key pathways of glycogen synthesis and metabolism. Glycogen synthesis requires formation of UDP-glucose from glucose-1-phosphate and UTP to be catalysed UDP-glucose pyrophosphorylase. Glycogenin initiates the first step of glycogen synthesis by self glycosylation of a short 8–12 glucose oligosaccharide primer. Glycogen synthase (GYS) elongates the glucose oligossacharide primer, which utilises UDP-glucose as the glucosyl donor. Glycogen branching enzyme (GBE) catalyses the transfer of α-1,4-linked glucose units from the outer ‘non-reducing’ end of a growing glycogen chain into an α-1,6 position of the same or neighbouring chain. Glycogen degradation requires the synchronous activation of the glycogen phosphorylase and the bifunctional enzyme glycogen debranching enzyme. Glycogen phosphorylase releases glucose-1-P from the terminal alpha-1,4-glycosidic bond, and the glycogen debranching enzyme catalyses the removal of the branches. DBE transfers three glucose blocks to another glycogen chain, and then hydrolytically cleaves the remaining glucose of the branch, generating free glucose. Glycogen-derived glucose-1-P and free glucose can enter the glycolytic or the pentose phosphate pathway (PPP)
Paper: Glycogen metabolism has a key role in the cancer microenvironment and provides new targets for cancer therapy. Christos E. Zois, et al. J Mol Med (Berl). 2016;94:137-154. PMC4762924, F1
Pathway figure: Key pathways of glycogen synthesis and metabolism
